Organism: Homo sapiens
EC: 1.14.14.1, 4.2.1.152
Location: Peripheral membrane protein; Peripheral membrane protein; Endoplasmic reticulum membrane; Microsome membrane
General function: Involved in monooxygenase activity
Specific function: Cytochromes P450 are a group of heme-thiolate monooxygenases. In liver microsomes, this enzyme is involved in an NADPH-dependent electron transport pathway. It oxidizes a variety of structurally unrelated compounds, including steroids, fatty acids, and xenobiotics. Participates in the metabolism of an as-yet-unknown biologically active molecule that is a participant in eye development.
Domains: p450 (PF00067)

Reactions
RH+reduced flavoprotein + Oxygen = ROH+oxidized flavoprotein + Water (experimental data)

Associated metabolites
Heme; NADPH; Androstenedione; Formic acid; Estrone; Estradiol (PMID 19934256); NADP; Testosterone (PMID 19934256); Linoleic acid; Arachidonic acid; Parathion; Oxygen; Formaldehyde; Caffeine (PMID 19934256); all-trans-Retinoic acid; Paraxanthine; Valproic acid; Water; 5,6-Epoxy-8,11,14-eicosatrienoic acid; 8,9-Epoxyeicosatrienoic acid; Testosterone sulfate; Hydrogen sulfide; 19-Hydroxyandrost-4-ene-3,17-dione; 7a-Hydroxytestosterone; 19-Oxotestosterone; 6-Hydroxymelatonin; 15(S)-HPETE; 14,15-Epoxy-5,8,11-eicosatrienoic acid; 11,12-Epoxyeicosatrienoic acid; 16(R)-HETE; 11,12,15-THETA; 11H-14,15-EETA; 11,14,15-THETA; 9,10-Epoxyoctadecenoic acid; 12,13-EpOME; Codeine; Citalopram; 15H-11,12-EETA; 19-Oxoandrost-4-ene-3,17-dione; 19-Hydroxytestosterone; 19(S)-HETE; Melatonin (PMID 19919601, 15616152, 19934256); Biotin (PMID 19934256); Theophylline (PMID 19934256); 5-Hydroxyomeprazole (PMID 19934256); Progesterone (PMID 19934256); Hydroxylansoprazole (PMID 19934256); Flutamide (PMID 19934256); Oxaliplatin (PMID 19934256); Erlotinib (PMID 19733976, 17575239); Amodiaquine (PMID 19934256); N-Desmethyltamoxifen (PMID 19515014, 12124303, 19934256); Daunorubicin (PMID 19934256); 4-Hydroxypropofol (PMID 7772432); Doxorubicin (PMID 19934256); Primaquine (PMID 19934256); Procarbazine (PMID 19934256); Arsenic trioxide (PMID 19934256); Mitoxantrone (PMID 19934256); Paclitaxel (PMID 19934256); Dexamethasone (PMID 19934256); Docetaxel (PMID 19934256); Dasatinib (PMID 19733976, 18556438); 2-Hydroxyestradiol; Epoxyeicosatrienoic acid

Pathways
Chemical carcinogenesis - DNA adducts (map05204); Metabolism of xenobiotics by cytochrome P450 (map00980); Steroid hormone biosynthesis (map00140); Tryptophan metabolism (map00380)

Gene Ontology
Biological process: cellular aromatic compound metabolic process; retina vasculature development in camera-type eye; xenobiotic metabolic process; response to organic substance; angiogenesis; visual perception; response to toxin; toxin metabolic process; endothelial cell-cell adhesion; endothelial cell migration; estrogen metabolic process; small molecule metabolic process
Cellular component: endoplasmic reticulum membrane
Function: transition metal ion binding; ion binding; catalytic activity; binding; metal ion binding; cation binding; oxidoreductase activity; electron carrier activity; iron ion binding; monooxygenase activity; heme binding
Molecular function: oxidoreductase activity, acting on paired donors, with incorporation or reduction of molecular oxygen, reduced flavin or flavoprotein as one donor, and incorporation of one atom of oxygen; aromatase activity; heme binding; iron ion binding; oxygen binding; electron carrier activity
Process: oxidation reduction; metabolic process

References
PMID 15489334, PMID 8175734, PMID 8910454, PMID 9463332, PMID 9497261, PMID 9823305, PMID 10426814, PMID 10227395, PMID 10655546, PMID 11184479, PMID 10739169, PMID 11527932, PMID 11774072, PMID 11980847, PMID 12036985, PMID 11854439, PMID 14640115, PMID 14635112, PMID 12525557, PMID 15342693, PMID 15475877, PMID 15255109, PMID 16490498, PMID 16688110, PMID 16735994, PMID 16862072, PMID 18470941

Protein: Cytochrome P450 1B1 (gene CYP1B1, UniProt Q16678, HMDBP01547, locus 2p22.2); also called CYPIB1